STT4 (SGD:S000004296)
Organism: Saccharomyces cerevisiae S288C
Type: Gene Ontology causal activity model

Annotated activities:
- STT4 has 1-phosphatidylinositol 4-kinase activity [mutant phenotype: PMID 8288577]
- STT4 acts in phosphatidylinositol phosphate biosynthetic process [direct assay: PMID 9346907]
- STT4 acts in autophagosome-lysosome fusion [mutant phenotype: PMID 31125705]
- STT4 acts in macroautophagy [mutant phenotype: PMID 22977244]
- STT4 acts in autophagy of mitochondrion [mutant phenotype: PMID 22977244]
- STT4 acts in microlipophagy (happens during single-celled organism vegetative growth phase) [mutant phenotype: PMID 32726584]
- STT4 acts in microlipophagy (part of cellular response to nitrogen starvation) [mutant phenotype: PMID 32726584]
Other statements:
- STT4 (located in endoplasmic reticulum-plasma membrane contact site) [direct assay: PMID 40550329]
- STT4 (located in mitochondrion) [high throughput direct assay: PMID 14576278]
- STT4 (located in plasma membrane) [direct assay: PMID 19075114]